The gamma secretase (Gamma-secretase) complex: It is comprised of presenilin enhancer (PEN-2), anterior pharynx-defective 1 (APH1) and nicastrin
A “NOTCH” Deeper into the Epithelial-To-Mesenchymal Transition (EMT) Program in Breast Cancer. Rohan Kar, et al. Genes (Basel). 2019 Dec;10(12):961. PMC6947643, F2

(a) The gamma secretase (γ-secretase) complex: It is comprised of presenilin enhancer (PEN-2), anterior pharynx-defective 1 (APH1) and nicastrin. Presenilins (PS1/PS2) are the catalytic components. (b) The five step canonical Notch pathway: (1) ADAM 10/17-mediated cleavage frees the Notch extracellular domain (NECD); (2) the receptor-NECD complex is endocytosed by epsin-mediated endocytosis; this initiates the Notch cascade; (3) γ-secretase mediated cleavage releases the transcriptionally active nuclear bound Notch intracellular domain (NICD); (4) NICD enters into the nucleus; and finally (5), NICD forms a complex with the DNA binding protein RBPj and a member of the mastermind-like (MAML) family of transcriptional co-activators to facilitate the transcription of Notch target genes. (c) Numerous genes are regulated by the Notch pathway that could play a role in epithelial–mesenchymal transitions (EMTs). CSL, CBF1, Suppressor of Hairless, Lag-1 transcription factor.

Automatic matches of the figure's words to Homo sapiens gene names (unchecked): ADAM10, ADAM17, HES1, HEY1, CDH1
Automatic matches of the figure's words to Mus musculus gene names (unchecked): Adam10, Adam17, Hes1, Hey1, Csl, Cdh1
